Reaction: L-alanine + H(+) + L-glutamate + L-tryptophan = Glu-Trp-Ala + 2 H2O
Mass and charge balanced.
Compounds:
- L-alanine (MNXM1105732; chebi:57972), C3H7NO2, charge 0, SMILES C[C@H]([NH3+])C(=O)[O-]
- H(+) (MNXM1; mnx:PROTON), H, charge 1, SMILES [H+]
- L-glutamate (MNXM741173; chebi:29985), C5H8NO4, charge -1, SMILES [NH3+][C@@H](CCC(=O)[O-])C(=O)[O-]
- L-tryptophan (MNXM741553; chebi:57912), C11H12N2O2, charge 0, SMILES [NH3+][C@@H](CC1=CNC2=C1C=CC=C2)C(=O)[O-]
- Glu-Trp-Ala (MNXM744722; chebi:163291), C19H24N4O6, charge 0, SMILES C[C@H](NC(=O)[C@H](CC1=CNC2=C1C=CC=C2)NC(=O)[C@@H](N)CCC(=O)O)C(=O)O
- H2O (WATER; mnx:WATER), H2O, charge 0, SMILES [H]O[H]

The same reaction in each source database:
- BiGG: L-Alanine + L-Glutamate + L-Tryptophan = 2 H2O H2O + Glutamyl-Tryptophanyl-Alanine
- VMH: 2 Water + Glutamyl-Tryptophanyl-Alanine => L-glutamate + L-alanine + L-tryptophan

Names: Metabolism (Formation/Degradation) of GluTrpAla

Source identifiers: BiGG GLUTRPALAr, VMH GLUTRPALAr
MetaNetX MNXR157840
